# Prkaa1 (protein kinase AMP-activated catalytic subunit alpha 1)

Organism: Rattus norvegicus
Source: PhosphoSitePlus regulatory sites

Modified sites with a known effect (3):
- T183 phosphorylation: SDGEFLRtSCGSPNY | domain Pkinase | function: protein stabilization; molecular association, regulation; enzymatic activity, induced | process: signaling pathway regulation | protein binding: 14-3-3 beta (induced); 14-3-3 sigma (induced); 14-3-3 theta (induced); 14-3-3 zeta (induced); 14-3-3 epsilon (induced); 14-3-3 gamma (induced); 14-3-3 eta (induced) | note: AMPK/TBC1D1 signaling; Insulin signaling | PMID 10642499; 12456889; 12764152; 17032173; 17082196; 17147517; 17253964; 20146253; 38701557; 9305909
- Y441 phosphorylation: EWKVVNPyYLRVRRK | domain AdenylateSensor | function: enzymatic activity, inhibited | PMID 27626315
- S496 phosphorylation: ATPQRSGsISNYRSC | domain AdenylateSensor | function: activity, induced; enzymatic activity, inhibited | process: cell cycle regulation; transcription, induced; signaling pathway regulation | note: regulates the AMPK-SIRT3 pathway | PMID 16340011; 17023420; 17032173; 35863470

Protein type: Autophagy; EC 2.7.11.1; EC 2.7.11.26; EC 2.7.11.27; EC 2.7.11.31; KINASE; Kinase, protein; Protein kinase, CAMK; Protein kinase, Ser/Thr (non-receptor)
UniProt: P54645
